Reaction: GDP + Man-alpha1->3Man-beta1->4GlcNAc-beta1->4GlcNAc-PP-Dol = GDP-alpha-D-mannose + Beta D Mannosyldiacetylchitobiosyldiphosphodolichol
Not balanced or not checked.
Compounds:
- GDP (MNXM1103285; chebi:58189), C10H12N5O11P2, charge -3, SMILES NC1=NC2=C(N=CN2[C@@H]2O[C@H](COP(=O)([O-])OP(=O)([O-])[O-])[C@@H](O)[C@H]2O)C(=O)N1
- Man-alpha1->3Man-beta1->4GlcNAc-beta1->4GlcNAc-PP-Dol (MNXM1103828; seedM:cpd12790)
- GDP-alpha-D-mannose (MNXM1104188; chebi:57527), C16H23N5O16P2, charge -2, SMILES NC1=NC2=C(N=CN2[C@@H]2O[C@H](COP(=O)([O-])OP(=O)([O-])O[C@H]3O[C@H](CO)[C@@H](O)[C@H](O)[C@@H]3O)[C@@H](O)[C@H]2O)C(=O)N1
- Beta D Mannosyldiacetylchitobiosyldiphosphodolichol (MNXM4485; biggM:macchitppdol)

The same reaction in each source database:
- ModelSEED: GDP-mannose + Man-beta1->4GlcNAc-beta1->4GlcNAc-PP-Dol = GDP + Man-alpha1->3Man-beta1->4GlcNAc-beta1->4GlcNAc-PP-Dol

Names: GDPmannose:glycolipid 1,3-alpha-D-mannosyltransferase; R05002; GDP-Man:Man1GlcNAc2-PP-dolichol alpha-1,3-mannosyltransferase
EC numbers: 2.4.1.132 (GDP-Man:Man1GlcNAc2-PP-dolichol alpha-1,3-mannosyltransferase)
Source identifiers: ModelSEED rxn06834
MetaNetX MNXR144596
